Drug: Technetium Tc 99m bicisate (USP)
KEGG drug D06029

[Properties]
  Formula: C12H21N2O4S2. TcO
  Exact mass: 435.9954
  Mol weight: 435.44

[Efficacy]
  Diagnostic aid (brain imaging), Radioactive agent

[Classification]
  Anatomical Therapeutic Chemical (ATC) classification > V VARIOUS > V09 DIAGNOSTIC RADIOPHARMACEUTICALS > V09A CENTRAL NERVOUS SYSTEM > V09AA Technetium (99mTc) compounds > V09AA02 Technetium (99mTc) bicisate

[Comment]
  Component of Neurolite kit (TN)
  ATC code: V09AA02

[Cross-references]
  CAS: 121281-41-2
  PubChem: 47207687
  LigandBox: D06029
